Organism: Escherichia coli O6:H1 (strain CFT073 / ATCC 700928 / UPEC)

Sub-pathway: UDP-4-deoxy-4-formamido-beta-L-arabinose from UDP-alpha-D-glucuronate
Step 1 of 3: Bifunctional polymyxin resistance protein ArnA, gene arnA (c2797), UniProt Q8FFM1, EC 2.1.2.13, 1.1.1.305
  UDP-alpha-D-glucuronate + NAD(+) = UDP-beta-L-threo-pentopyranos-4-ulose + CO2 + NADH [RHEA:24702]
  UDP-4-amino-4-deoxy-beta-L-arabinose + (6R)-10-formyltetrahydrofolate = UDP-4-deoxy-4-formamido-beta-L-arabinose + (6S)-5,6,7,8-tetrahydrofolate + H(+) [RHEA:24706]
  Evidence for the pathway: by sequence model
Step 2 of 3: UDP-4-amino-4-deoxy-L-arabinose--oxoglutarate aminotransferase, gene arnB (c2795), UniProt Q8FFM3, EC 2.6.1.87
  UDP-4-amino-4-deoxy-beta-L-arabinose + 2-oxoglutarate = UDP-beta-L-threo-pentopyranos-4-ulose + L-glutamate [RHEA:24710]
  Cofactors: pyridoxal 5'-phosphate
  Evidence for the pathway: by sequence model
Step 3 of 3: Bifunctional polymyxin resistance protein ArnA, gene arnA (c2797), UniProt Q8FFM1, EC 2.1.2.13, 1.1.1.305
  UDP-alpha-D-glucuronate + NAD(+) = UDP-beta-L-threo-pentopyranos-4-ulose + CO2 + NADH [RHEA:24702]
  UDP-4-amino-4-deoxy-beta-L-arabinose + (6R)-10-formyltetrahydrofolate = UDP-4-deoxy-4-formamido-beta-L-arabinose + (6S)-5,6,7,8-tetrahydrofolate + H(+) [RHEA:24706]
  Evidence for the pathway: by sequence model

Pathway: UDP-4-deoxy-4-formamido-beta-L-arabinose biosynthesis (nucleotide-sugar biosynthesis) in Escherichia coli O6:H1 (strain CFT073 / ATCC 700928 / UPEC).
